# tRNA(Leu)
Type: small molecule
Organism: Homo sapiens
Identifier: CHEBI:29169

Targets:
1. tRNA(Leu) (small molecule) up-regulates the quantity of Leu-tRNA(Leu) (small molecule) as its precursor. PMID 28271488